dCTP diphosphatase
EC 3.6.1.12
Class: Hydrolases > Acting on acid anhydrides > In phosphorus-containing anhydrides
Systematic name: dCTP nucleotidohydrolase
Also called: DCTPP1 (gene name); deoxycytidine-triphosphatase; dCTPase; dCTP pyrophosphatase; deoxycytidine triphosphatase; deoxy-CTPase

Reaction
  dCTP + H2O = dCMP + diphosphate

Reactions in KEGG
  dCDP + H2O <=> dCMP + Orthophosphate (R01667)
  dCTP + H2O <=> dCMP + Diphosphate (R01668)

Substrates
  dCTP; H2O

Products
  dCMP; diphosphate

Pathways
  Pyrimidine metabolism (map00240)
  Metabolic pathways (map01100)

Comment
  The mammalian enzyme also displays weak activity against dTTP and dATP, but none against dGTP. Activity is highest with analogs including 5-iodo-dCTP and 5-methyl-dCTP.

Orthologs
  Straboviridae dCTP pyrophosphatase (K21503)
  dCTP diphosphatase (DCTPP1, K16904): human DCTPP1; Arabidopsis AT3G25400

History
  EC 3.6.1.12 created 1965

References
  ZIMMERMAN SB and KORNBERG A. Deoxycytidine di- and triphosphate cleavage by an enzyme formed in bacteriophage-infected Eschrichia coli. J Biol Chem 236:1480-6 (1961) PMID:13788541
  Moroz OV et al. Dimeric dUTPases, HisE, and MazG belong to a new superfamily of all-alpha NTP pyrophosphohydrolases with potential "house-cleaning" functions. J Mol Biol 347:243-55 (2005) PMID:15740738
  Wu B et al. Crystal structure of RS21-C6, involved in nucleoside triphosphate pyrophosphohydrolysis. J Mol Biol 367:1405-12 (2007) PMID:17320107
  Nonaka M et al. Mouse RS21-C6 is a mammalian 2'-deoxycytidine 5'-triphosphate pyrophosphohydrolase that prefers 5-iodocytosine. FEBS J 276:1654-66 (2009) PMID:19220460
  Requena CE et al. The NTP pyrophosphatase DCTPP1 contributes to the homoeostasis and cleansing of the dNTP pool in human cells. Biochem J 459:171-80 (2014) PMID:24467396
